BCL11B (BCL11 transcription factor B)
Homo sapiens, CollecTRI2

Regulator class: DNA-binding transcription factor
Content: signed links from curated resources and from text mining of abstracts (ExTRI2); counts in brackets are statements of an increase or a decrease

Activated targets (44):
- ACTA2 (actin alpha 2, smooth muscle): ExTRI2; PMID 22383956
- AMBN (ameloblastin): ExTRI2 (2 up, 0 down); PMID 27959403, 19251658
- AMELX (amelogenin X-linked): ExTRI2; PMID 27959403
- APP (amyloid beta precursor protein): ExTRI2; PMID 32255245
- BCL2 (BCL2 apoptosis regulator): ExTRI2; PMID 16670294
- BCL2L1 (BCL2 like 1): ExTRI2 (5 up, 0 down); PMID 21080944, 21575156, 17369851, 37293953, 16670294
- BMI1 (BMI1 proto-oncogene, polycomb ring finger): ExTRI2; PMID 26096706
- CD4 (CD4 molecule): ExTRI2; PMID 30185787
- CD8A (CD8 subunit alpha): ExTRI2; PMID 20660613, 25548254
- CDKN1B (cyclin dependent kinase inhibitor 1B): ExTRI2; PMID 17369851
- CEBPB (CCAAT enhancer binding protein beta): ExTRI2 (2 up, 0 down); PMID 27586877
- CREBBP (CREB binding lysine acetyltransferase): ExTRI2 (2 up, 0 down); PMID 21080944
- CXCL10 (C-X-C motif chemokine ligand 10): ExTRI2; PMID 22426257
- CXCL11 (C-X-C motif chemokine ligand 11): ExTRI2; PMID 22426257
- EGFR (epidermal growth factor receptor): ExTRI2, Pavlidis2021 (4 up, 0 down); PMID 23015591, 26176759
- ENAM (enamelin): ExTRI2 (2 up, 0 down); PMID 27959403, 19251658
- FOXP3 (forkhead box P3): ExTRI2, IntAct, NTNU Curated (5 up, 0 down); PMID 21875956
- GATA3 (GATA binding protein 3): ExTRI2 (3 up, 1 down); PMID 24316973, 26231117, 29700302
- GATA6 (GATA binding protein 6): ExTRI2; PMID 37293953
- GFI1 (growth factor independent 1 transcriptional repressor): ExTRI2; PMID 26231117
- GRIA1 (glutamate ionotropic receptor AMPA type subunit 1): ExTRI2; PMID 31447328
- IL10 (interleukin 10): ExTRI2, CytReg (5 up, 0 down); PMID 21875956
- IL2 (interleukin 2): ExTRI2, GEREDB (6 up, 1 down); PMID 18831712, 16809611, 27161321, 33162030
- IL33R (interleukin 33 receptor): ExTRI2; PMID 26231117
- KLK4 (kallikrein related peptidase 4): ExTRI2 (2 up, 0 down); PMID 27959403
- KRT8 (keratin 8): Pavlidis2021; PMID 23015591
- MCL1 (MCL1 apoptosis regulator, BCL2 family member): ExTRI2; PMID 36747715
- MICA (MHC class I polypeptide-related sequence A): ExTRI2 (2 up, 0 down); PMID 31673069
- MICB (MHC class I polypeptide-related sequence B): ExTRI2 (2 up, 0 down); PMID 31673069
- MMP20 (matrix metallopeptidase 20): ExTRI2; PMID 27959403
- MSX2 (msh homeobox 2): ExTRI2 (2 up, 0 down); PMID 27959403, 19251658
- NOTCH1 (notch receptor 1): ExTRI2, Pavlidis2021 (4 up, 0 down); PMID 23015591, 26176759
- PAX9 (paired box 9): ExTRI2; PMID 27287879
- PPP1R1B (protein phosphatase 1 regulatory inhibitor subunit 1B): ExTRI2; PMID 31447328
- PTK7 (protein tyrosine kinase 7 (inactive)): ExTRI2 (3 up, 0 down); PMID 33663588
- SNAI1 (snail family transcriptional repressor 1): Pavlidis2021; PMID 23015591
- SNAI2 (snail family transcriptional repressor 2): Pavlidis2021; PMID 23015591
- SOX2 (SRY-box transcription factor 2): ExTRI2; PMID 26096706
- TCHH (trichohyalin): ExTRI2; PMID 27287879
- TGFA (transforming growth factor alpha): Pavlidis2021; PMID 23015591
- TGFB1 (transforming growth factor beta 1): ExTRI2, Pavlidis2021; PMID 23015591, 22629441
- TGFB2 (transforming growth factor beta 2): Pavlidis2021; PMID 23015591
- TLX3 (T cell leukemia homeobox 3): ExTRI2 (5 up, 0 down); PMID 16926283, 11587205, 36947815, 12661009
- TP73 (tumor protein p73): ExTRI2; PMID 33093445

Repressed targets (35):
- SPRY1 (sprouty RTK signaling antagonist 1): ExTRI2; PMID 23527175
- MYH7 (myosin heavy chain 7): ExTRI2; PMID 23852730
- RELA (RELA proto-oncogene, NF-kB subunit): ExTRI2 (1 up, 1 down); PMID 36602602
- TNFSF10 (TNF superfamily member 10): ExTRI2 (1 up, 1 down); PMID 21575156, 21080944, 33663588
- AHR (aryl hydrocarbon receptor): ExTRI2 (0 up, 2 down); PMID 26231117, 37115913
- IL5 (interleukin 5): ExTRI2; PMID 29514917
- PRDM1 (PR/SET domain 1): ExTRI2; PMID 37115913
- MBP (myelin basic protein): ExTRI2; PMID 29416501
- CCND1 (cyclin D1): ExTRI2; PMID 25827435
- CDH1 (cadherin 1): ExTRI2; PMID 22383956
- ID2 (inhibitor of DNA binding 2): ExTRI2 (1 up, 4 down); PMID 31653691, 33432227, 30374131, 27161321
- SP6 (Sp6 transcription factor): ExTRI2 (1 up, 1 down); PMID 24705758, 19251658
- ZBTB7B (zinc finger and BTB domain containing 7B): ExTRI2 (2 up, 2 down); PMID 28951542, 20544728
- IL17A (interleukin 17A): ExTRI2; PMID 30088373
- OR2C1 (olfactory receptor family 2 subfamily C member 1): ExTRI2; PMID 33783611
- TCF7 (transcription factor 7): ExTRI2; PMID 37115913
- RUNX2 (RUNX family transcription factor 2): ExTRI2; PMID 33712472
- DCC (DCC netrin 1 receptor): ExTRI2; PMID 24739528
- PLP1 (proteolipid protein 1): ExTRI2; PMID 29416501
- IL13 (interleukin 13): ExTRI2; PMID 29514917
- ZBTB16 (zinc finger and BTB domain containing 16): ExTRI2 (0 up, 3 down); PMID 30374131, 33712472, 33870128, 34625521
- RUNX3 (RUNX family transcription factor 3): ExTRI2 (2 up, 3 down); PMID 28951542, 29700302, 20544728
- MYC (MYC proto-oncogene, bHLH transcription factor): ExTRI2; PMID 25827435
- RORC (RAR related orphan receptor C): ExTRI2; PMID 26231117
- UNC5C (unc-5 netrin receptor C): ExTRI2; PMID 24739528
- CDKN2B (cyclin dependent kinase inhibitor 2B): ExTRI2; PMID 35705252
- SPI1 (Spi-1 proto-oncogene): ExTRI2 (0 up, 2 down); PMID 24135716, 24098325
- OLIG1 (oligodendrocyte transcription factor 1): ExTRI2; PMID 29416501
- IL4 (interleukin 4): ExTRI2 (0 up, 2 down); PMID 24316973, 29514917
- NFIL3 (nuclear factor, interleukin 3 regulated): ExTRI2; PMID 33432227
- CDKN1A (cyclin dependent kinase inhibitor 1A): ExTRI2, NTNU Curated (0 up, 4 down); PMID 19581932, 26096706, 29416501
- MDM2 (MDM2 proto-oncogene): ExTRI2, NTNU Curated (0 up, 4 down); PMID 22245141
- DCTN6 (dynactin subunit 6): ExTRI2; PMID 33663588
- PHTF1 (putative homeodomain transcription factor 1): ExTRI2; PMID 26448723
- CTNNB1 (catenin beta 1): ExTRI2, NTNU Curated (0 up, 3 down); PMID 20384631

Targets with no sign in the literature, given a positive sign by the database's default rules (19):
- TSLP (thymic stromal lymphopoietin): ExTRI2, NTNU Curated; PMID 23284675
- CD74 (CD74 molecule): ExTRI2; PMID 23486877
- IL6 (interleukin 6): ExTRI2; PMID 23486877
- CDKN1C (cyclin dependent kinase inhibitor 1C): ExTRI2, NTNU Curated; PMID 16950772
- PLCG1 (phospholipase C gamma 1): ExTRI2; PMID 20660613
- IL2RB (interleukin 2 receptor subunit beta): ExTRI2; PMID 34625521
- SHH (sonic hedgehog signaling molecule): ExTRI2; PMID 22629441
- MAF (MAF bZIP transcription factor): ExTRI2; PMID 33870128
- DSP (desmoplakin): ExTRI2; PMID 22588081
- NKX2-5 (NK2 homeobox 5): ExTRI2; PMID 18079734
- HMGA1 (high mobility group AT-hook 1): ExTRI2; PMID 24623795
- NFATC1 (nuclear factor of activated T cells 1): ExTRI2; PMID 26176759
- CD3D (CD3 delta subunit of T-cell receptor complex): ExTRI2; PMID 34625521
- AIM2 (absent in melanoma 2): ExTRI2; PMID 33505023
- CD3G (CD3 gamma subunit of T-cell receptor complex): ExTRI2; PMID 34625521
- TBR1 (T-box brain transcription factor 1): ExTRI2; PMID 23144223
- SPP1 (secreted phosphoprotein 1): ExTRI2; PMID 21575156
- CD3E (CD3 epsilon subunit of T-cell receptor complex): ExTRI2; PMID 34625521
- LHX2 (LIM homeobox 2): ExTRI2; PMID 26176759
